Caption: The flavonoid biosynthetic pathway and its regulators. CHS chalcone synthase, CHI chalcone isomerase, F3H flavanone 3-hydroxylase, FLS flavonol synthase, DFR dihydroflavonol 4-reductase, ANS anthocyanidin synthase, LAR leucoanthocyanidin reductase, ANR anthocyanidin reductase, UFGT UDP-glucose: flavonoid 3-O-glucosyltransferase, PAP PRODUCTION OF ANTHOCYANIN PIGMENT, TT2 TRANSPARENT TESTA2
Paper: Anthocyanin synthesis potential in betalain-producing Caryophyllales plants. Masaaki Sakuta, et al. J Plant Res. 2021;134(6):1335-1349. PMC8930957, F1
Pathway figure: Anthocyanin synthesis potential in betalain-producing Caryophyllales plants
